Curated chemical-gene interactions, Comparative Toxicogenomics Database
Organism: Homo sapiens

The compound analog results in increased activity of protein:
- CAT (PMID 25451571)

The compound results in increased expression of:
- TRDMT1 (PMID 24928743)

Effects on cell and tissue processes:
- the compound results in decreased cell population proliferation, in HeLa Cells (PMID 24928743)
- the compound results in increased detection of oxidative stress, in HeLa Cells (PMID 24928743)
- the compound analog results in increased positive regulation of apoptotic process, in Lung, Epithelial Cells, Cell Line, Tumor (PMID 25451571)
- the compound results in increased positive regulation of apoptotic process, in Lung, Epithelial Cells, Cell Line, Tumor (PMID 25451571)
- the compound analog results in increased positive regulation of glutathione peroxidase activity, in Lung, Epithelial Cells, Cell Line, Tumor (PMID 25451571)
- the compound analog results in increased positive regulation of necrotic cell death, in Lung, Epithelial Cells, Cell Line, Tumor (PMID 25451571)
- the compound results in increased positive regulation of necrotic cell death, in Lung, Epithelial Cells, Cell Line, Tumor (PMID 25451571)
- the compound analog results in increased positive regulation of reactive oxygen species biosynthetic process, in Lung, Epithelial Cells, Cell Line, Tumor (PMID 25451571)
- the compound analog results in increased positive regulation of superoxide dismutase activity, in Lung, Epithelial Cells, Cell Line, Tumor (PMID 25451571)
- the compound results in increased positive regulation of superoxide dismutase activity, in Lung, Epithelial Cells, Cell Line, Tumor (PMID 25451571)

Compound: Nanodiamonds (MeSH D058612)
